Organism: Homo sapiens
Source: HGNC, locational category of intercellular communication
Parent category: plasma membrane transmembrane

Members (7):
- LHFPL1, LHFPL2, LHFPL3, LHFPL4, LHFPL5, LHFPL6, LHFPL7

Category: lhfpl plasma membrane